An enzyme

## Reaction
  3-oxopropanoate = propynoate + H2O

## Reactions in KEGG
  Acetoacetate <=> 3-Butynoate + H2O (R01367)
  3-Oxopropanoate <=> Propynoate + H2O (R01611)

## Substrates
  3-oxopropanoate

## Products
  propynoate; H2O

## Pathways
  beta-Alanine metabolism (map00410)
  Propanoate metabolism (map00640)
  Butanoate metabolism (map00650)
  Metabolic pathways (map01100)

This enzyme is acetylenecarboxylate hydratase.
EC 4.2.1.27
Class: Lyases > Carbon-oxygen lyases > Hydro-lyases
Systematic name: 3-oxopropanoate hydro-lyase (propynoate-forming)
Also called: acetylenemonocarboxylate hydratase; alkynoate hydratase; acetylenemonocarboxylate hydrase; acetylenemonocarboxylic acid hydrase; malonate-semialdehyde dehydratase; 3-oxopropanoate hydro-lyase

## Comment
  The reaction is effectively irreversible, favouring oxopropanoate (malonic semialdehyde) and its tautomers. Also acts on but-3-ynoate forming acetoacetate. The mechanism appears to involve hydration of the acetylene to 3-hydroxypropenoate, which will spontaneously tautomerize to 3-oxopropanoate. It is thus analogous to EC 4.1.1.78, acetylenedicarboxylate decarboxylase, in its mechanism.

## History
  EC 4.2.1.27 created 1965, (EC 4.2.1.71 created 1978, modified 1989, modified 2000, incorporated 2004) modified 2004

## References
  Van den Tweel WJJ and De Bont JAM. Metabolism of 3-butyn-1-ol by Pseudomonas BB1. J Gen Microbiol 131:3155-3162 (1985)
  YAMADA EW and JAKOBY WB. Enzymatic utilization of acetylenic compounds. II. Acetylenemonocarboxylic acid hydrase. J Biol Chem 234:941-5 (1959) PMID:13654296
